MNXR106952: acetoacetate hydro-lyase (3-butynoate-forming)

Reaction: 3-butynoate (MNXM3479) + H2O (WATER) = acetoacetate (MNXM729595)
Mass and charge balanced.
Compounds:
- 3-butynoate (MNXM3479; chebi:62211), C4H3O2, charge -1, SMILES C#CCC(=O)[O-]
- H2O (WATER; mnx:WATER), H2O, charge 0, SMILES [H]O[H]
- acetoacetate (MNXM729595; chebi:13705), C4H5O3, charge -1, SMILES CC(=O)CC(=O)[O-]
EC numbers: 4.2.1.27 (acetylenecarboxylate hydratase)

The same reaction in each source database:
- KEGG R01367 (acetoacetate hydro-lyase (3-butynoate-forming)): Acetoacetate <=> 3-Butynoate + H2O
- ModelSEED rxn00996 (Acetoacetate hydro-lyase (3-butynoate-forming); Acetoacetate hydro-lyase; R01367): Acetoacetate = H2O + 3-Butynoate
